SRCIN1 (Homo sapiens): relations recorded in PhosphoSitePlus

SRCIN1 has its phosphorylation controlled by ABL1 [PMID 18180459, 20007894, 20736484, 21437283, 23312004, 23383002 and 6 more]; ALK [PMID 18180459, 20007894, 20736484, 21437283, 23312004, 23383002 and 6 more].